12dgr_BS (cpd29684) in ModelSEED biochemistry

Formed in:
- CoA + Triglyceride <=> Acyl-CoA + 12dgr_BS (rxn30105)
- H2O + 12dag3p_BS <=> Phosphate + H+ + 12dgr_BS (rxn30106)
- H2O + Lecithin <=> Phosphocholine + 12dgr_BS (rxn30147)
- H2O + Phosphatidylinositol-4,5-bisphosphate <=> Ins(1,4,5)P3 + 12dgr_BS (rxn30185)
Consumed in:
- CDPcholine + 12dgr_BS <=> CMP + Lecithin (rxn30101)
- CDPethanolamine + 12dgr_BS <=> CMP + H+ + psetha_BS (rxn30109)